Selenocysteinyl-tRNA(Sec) biosynthesis in Exiguobacterium sp. (strain ATCC BAA-1283 / AT1b)

Class: Aminoacyl-tRNA biosynthesis

Sub-pathway: L-seryl-tRNA(Sec) from L-serine and tRNA(Sec)
Step 1 of 1: Serine--tRNA ligase, gene serS (EAT1b_1715), UniProt C4KZX8, EC 6.1.1.11
  tRNA(Ser) + L-serine + ATP = L-seryl-tRNA(Ser) + AMP + diphosphate + H(+) [RHEA:12292]
  tRNA(Sec) + L-serine + ATP = L-seryl-tRNA(Sec) + AMP + diphosphate + H(+) [RHEA:42580]
  Location: Cytoplasm
  Evidence for the pathway: by sequence model
